Narmafotinib (USAN/INN)
KEGG drug D13306

Properties
- Formula: C28H32F3N5O2
- Exact mass: 527.2508
- Mol weight: 527.58

Efficacy
- Antineoplastic, Tyrosine kinase inhibitor

Targets
- PTK2 (FAK)

Pathways of the targets
- Chemokine signaling pathway (hsa04062)
- Efferocytosis (hsa04148)
- Focal adhesion (hsa04510)
- Integrin signaling (hsa04518)
- Cadherin signaling (hsa04519)

Class
- Antineoplastic
- DG01918  Tyrosine kinase inhibitor

Classification
- Drug groups > Antineoplastic > DG01918  Tyrosine kinase inhibitor > DG03380  Narmafotinib
- Target-based classification of drugs > Protein kinases > Non-receptor tyrosine kinases > FAK family > PTK2 (FAK)

Comment
- Treatment of cancer and fibrotic conditions
- Chemical structure group: DG03380

Cross-references
- CAS: 1393653-34-3
- PubChem: 528403379
